Organism: Igbo Ora virus
EC: 2.1.1.-, 2.7.7.-, 3.4.22.-, 3.6.1.15, 3.6.1.74, 3.6.4.13, 3.2.2.-, 2.7.7.19, 2.7.7.48
Specific function: Inactive precursor of the viral replicase, which is activated by cleavages carried out by the viral protease nsP2.The early replication complex formed by the polyprotein P123 and nsP4 synthesizes minus-strand RNAs (By similarity). As soon P123 is cleaved into mature proteins, the plus-strand RNAs synthesis begins (By similarity).Cytoplasmic capping enzyme that catalyzes two virus-specific reactions: methyltransferase and nsP1 guanylyltransferase (By similarity). mRNA-capping is necessary since all viral RNAs are synthesized in the cytoplasm, and host capping enzymes are restricted to the nucleus (Probable). The enzymatic reaction involves a covalent link between 7-methyl-GMP and nsP1, whereas eukaryotic capping enzymes form a covalent complex only with GMP (Probable). nsP1 capping consists in the following reactions: GTP is first methylated into 7-methyl-GMP and then is covalently linked to nsP1 to form the m7GMp-nsP1 complex from which 7-methyl-GMP complex is transferred to the mRNA to create the cap structure (By similarity). NsP1 is also needed for the initiation of the minus-strand RNAs synthesis (By similarity). Probably serves as a membrane anchor for the replication complex composed of nsP1-nsP4 (By similarity). Palmitoylated nsP1 is remodeling host cell cytoskeleton, and induces filopodium-like structure formation at the surface of the host cell (By similarity).Multifunctional protein whose N-terminus is part of the RNA polymerase complex and displays NTPase, RNA triphosphatase and helicase activities (By similarity). NTPase and RNA triphosphatase are involved in viral RNA capping and helicase keeps a check on the dsRNA replication intermediates (By similarity). The C-terminus harbors a protease that specifically cleaves the polyproteins and releases the mature proteins (By similarity). Required for the shutoff of minus-strand RNAs synthesis (By similarity). Specifically inhibits the host IFN response by promoting the nuclear export of host STAT1 (By similarity). Also inhibits host transcription by inducing the rapid proteasome-dependent degradation of POLR2A, a catalytic subunit of the RNAPII complex (By similarity). The resulting inhibition of cellular protein synthesis serves to ensure maximal viral gene expression and to evade host immune response (By similarity).Seems to be essential for minus-strand RNAs and subgenomic 26S mRNAs synthesis (By similarity). Displays mono-ADP-ribosylhydrolase activity (By similarity). ADP-ribosylation is a post-translational modification that controls various processes of the host cell and the virus probably needs to revert it for optimal viral replication (By similarity). Binds proteins of G3BP family and sequesters them into the viral RNA replication complexes thereby inhibiting the formation of host stress granules on viral mRNAs (By similarity). The nsp3-G3BP complexes bind viral RNAs and probably orchestrate the assembly of viral replication complexes, thanks to the ability of G3BP family members to self-assemble and bind DNA (By similarity).RNA dependent RNA polymerase (By similarity). Replicates genomic and antigenomic RNA by recognizing replications specific signals. The early replication complex formed by the polyprotein P123 and nsP4 synthesizes minus-strand RNAs (By similarity). The late replication complex composed of fully processed nsP1-nsP4 is responsible for the production of genomic and subgenomic plus-strand RNAs (By similarity).
Domains: A1pp; (PF01661), RdRP_2 (PF00978), Viral_helicase1 (PF01443), Vmethyltransf (PF01660), Peptidase_C9 (PF01707)

Gene Ontology:
Biological process: 7-methylguanosine mRNA capping; suppression by virus of host RNA polymerase II activity; viral RNA genome replication; transcription, DNA-dependent
Cellular component: host cell cytoplasmic vesicle membrane; host cell nucleus; host cell plasma membrane; host cell filopodium; membrane
Molecular function: RNA-directed RNA polymerase activity; metal ion binding; ATP binding; RNA binding; GTP binding; RNA helicase activity; mRNA methyltransferase activity; cysteine-type peptidase activity; nucleoside-triphosphatase activity; polynucleotide adenylyltransferase activity; polynucleotide 5'-phosphatase activity

References:
PMID 9875334

Protein: Polyprotein P1234 (UniProt O90370, HMDBP12373); also called P1234, Non-structural polyprotein